MNXR148015: 1-alkenyl-2-acylglycerol choline phosphotransferase

Reaction: CDP-choline (MNXM1103046) + a 2-acyl-1-Z-alk-1-enyl-sn-glycerol (MNXM730377) = CMP (MNXM1103302) + H(+) (MNXM1) + a plasmenylcholine (MNXM730345)
Mass and charge balanced.
Compounds:
- CDP-choline (MNXM1103046; chebi:58779), C14H25N4O11P2, charge -1, SMILES C[N+](C)(C)CCOP(=O)([O-])OP(=O)([O-])OC[C@H]1O[C@@H](N2C=CC(N)=NC2=O)[C@H](O)[C@@H]1O
- a 2-acyl-1-Z-alk-1-enyl-sn-glycerol (MNXM730377; metacycM:1-ALKENYL-2-ACYLGLYCEROL), C6H8O4*2, charge 0, SMILES [*]/C=C/OC[C@H](CO)OC([*])=O
- CMP (MNXM1103302; chebi:60377), C9H12N3O8P, charge -2, SMILES NC1=NC(=O)N([C@@H]2O[C@H](COP(=O)([O-])[O-])[C@@H](O)[C@H]2O)C=C1
- H(+) (MNXM1; mnx:PROTON), H, charge 1, SMILES [H+]
- a plasmenylcholine (MNXM730345; metacycM:PLASMENYLCHOLINE), C11H20NO7P*2, charge 0, SMILES [*]/C=C/OC[C@H](COP(=O)([O-])OCC[N+](C)(C)C)OC([*])=O
EC numbers: 2.7.8.22 (1-alkenyl-2-acylglycerol choline phosphotransferase)

The same reaction in each source database:
- MetaCyc 2.7.8.22-RXN: a 2-acyl-1-Z-alk-1-enyl-sn-glycerol + CDP-choline => a plasmenylcholine + CMP + H+
